Probable phospholipid ABC transporter permease protein mlaE (mlaE)

Organism: Pseudomonas aeruginosa PAO1
Location: Cell inner membrane; Multi-pass membrane protein
General function: response to nitrite

Metabolites:
CDP-DG(10:0/10:0); CDP-DG(10:0/12:0); CDP-DG(10:0/14:0); CDP-DG(10:0/15:0); CDP-DG(10:0/16:0); CDP-DG(10:0/16:1(9Z)); CDP-DG(10:0/18:0); CDP-DG(10:0/18:1(9Z)); CDP-DG(10:0/19:1(9Z)); CDP-DG(12:0/10:0); CDP-DG(12:0/14:0); CDP-DG(12:0/15:0); CDP-DG(12:0/16:0); CDP-DG(12:0/16:1(9Z)); CDP-DG(12:0/18:0); CDP-DG(12:0/18:1(9Z)); CDP-DG(12:0/19:1(9Z)); CDP-DG(14:0/10:0); CDP-DG(14:0/12:0); CDP-DG(14:0/15:0); CDP-DG(14:0/16:0); CDP-DG(14:0/16:1(9Z)); CDP-DG(14:0/18:0); CDP-DG(14:0/18:1(9Z)); CDP-DG(14:0/19:1(9Z)); CDP-DG(15:0/10:0); CDP-DG(15:0/12:0); CDP-DG(15:0/14:0); CDP-DG(15:0/15:0); CDP-DG(15:0/16:0); CDP-DG(15:0/16:1(9Z)); CDP-DG(15:0/18:0); CDP-DG(15:0/18:1(9Z)); CDP-DG(15:0/19:1(9Z)); CDP-DG(16:0/10:0); CDP-DG(16:0/12:0); CDP-DG(16:0/14:0); CDP-DG(16:0/15:0); CDP-DG(16:0/16:0); CDP-DG(16:0/16:1(9Z)); CDP-DG(16:0/18:0); CDP-DG(16:0/18:1(11Z)); CDP-DG(16:0/18:1(9Z)); CDP-DG(16:0/19:1(9Z)); CDP-DG(16:1(9Z)/10:0); CDP-DG(16:1(9Z)/12:0); CDP-DG(16:1(9Z)/14:0); CDP-DG(16:1(9Z)/15:0); CDP-DG(16:1(9Z)/16:0); CDP-DG(16:1(9Z)/18:0); CDP-DG(16:1(9Z)/18:1(9Z)); CDP-DG(16:1(9Z)/19:1(9Z)); CDP-DG(18:0/10:0); CDP-DG(18:0/12:0); CDP-DG(18:0/14:0); CDP-DG(18:0/15:0); CDP-DG(18:0/16:0); CDP-DG(18:0/16:1(9Z)); CDP-DG(18:0/18:0); CDP-DG(18:0/18:1(11Z)); CDP-DG(18:0/18:1(9Z)); CDP-DG(18:0/19:1(9Z)); CDP-DG(18:1(11Z)/16:0); CDP-DG(18:1(11Z)/18:0); CDP-DG(18:1(11Z)/18:1(11Z)); CDP-DG(18:1(11Z)/18:1(9Z)); CDP-DG(18:1(11Z)/22:6(4Z,7Z,10Z,13Z,16Z,19Z)); CDP-DG(18:1(9Z)/10:0); CDP-DG(18:1(9Z)/12:0); CDP-DG(18:1(9Z)/14:0); CDP-DG(18:1(9Z)/15:0); CDP-DG(18:1(9Z)/16:0); CDP-DG(18:1(9Z)/16:1(9Z)); CDP-DG(18:1(9Z)/18:0); CDP-DG(18:1(9Z)/18:1(11Z)); CDP-DG(18:1(9Z)/18:1(9Z)); CDP-DG(18:1(9Z)/19:1(9Z)); CDP-DG(19:1(9Z)/10:0); CDP-DG(19:1(9Z)/12:0); CDP-DG(19:1(9Z)/14:0); CDP-DG(19:1(9Z)/15:0); CDP-DG(19:1(9Z)/16:0); CDP-DG(19:1(9Z)/16:1(9Z)); CDP-DG(19:1(9Z)/18:0); CDP-DG(19:1(9Z)/18:1(9Z)); CDP-DG(19:1(9Z)/19:1(9Z)); CL(18:1(9Z)/18:1(9Z)/18:1(9Z)/18:1(9Z)); PA(16:0/16:0); PA(16:0/18:1(11Z)); PA(16:0/18:1(9Z)); PA(16:0/18:2(9Z,12Z)); PA(16:0e/18:0); PA(18:0/18:2(9Z,12Z)); PA(18:1(11Z)/18:1(11Z)); PA(18:1(11Z)/18:1(9Z)); PA(18:1(9Z)/18:1(11Z)); PA(18:1(9Z)/18:1(9Z)); PA(20:4(5Z,8Z,11Z,14Z)e/2:0); PA(P-16:0e/18:2(9Z,12Z)); PE(10:0(3-OH)/10:0(3-OH)); PE(10:0(3-OH)/10:0); PE(10:0(3-OH)/12:0(3-OH)); PE(10:0(3-OH)/12:0); PE(10:0(3-OH)/14:0(3-OH)); PE(10:0(3-OH)/14:0); PE(10:0(3-OH)/15:0); PE(10:0(3-OH)/15:0cyclo); PE(10:0(3-OH)/16:0); PE(10:0(3-OH)/16:1(9Z)); PE(10:0(3-OH)/17:0cycw7c); PE(10:0(3-OH)/18:1(9Z)); PE(10:0(3-OH)/19:0cycv8c); PE(10:0(3-OH)/19:iso); PE(10:0/10:0(3-OH)); PE(10:0/10:0); PE(10:0/12:0(3-OH)); PE(10:0/12:0); PE(10:0/14:0(3-OH)); PE(10:0/14:0); PE(10:0/15:0); PE(10:0/16:0); PE(10:0/16:1(9Z)); PE(10:0/17:0cycw7c); PE(10:0/18:0); PE(10:0/18:1(11Z)); PE(10:0/19:0cycw8c); PE(10:0/19:1(12Z)); PE(10:0/19:iso); PE(12:0(3-OH)/10:0(3-OH)); PE(12:0(3-OH)/10:0); PE(12:0(3-OH)/12:0(3-OH)); PE(12:0(3-OH)/12:0); PE(12:0(3-OH)/14:0(3-OH)); PE(12:0(3-OH)/14:0); PE(12:0(3-OH)/15:0); PE(12:0(3-OH)/15:0cyclo); PE(12:0(3-OH)/16:0); PE(12:0(3-OH)/16:1(9Z)); PE(12:0(3-OH)/17:0cycw7c); PE(12:0(3-OH)/18:1(9Z)); PE(12:0(3-OH)/19:0cycv8c); PE(12:0(3-OH)/19:iso); PE(12:0/10:0(3-OH)); PE(12:0/10:0); PE(12:0/12:0(3-OH)); PE(12:0/12:0); PE(12:0/14:0(3-OH)); PE(12:0/14:0); PE(12:0/15:0); PE(12:0/16:0); PE(12:0/16:1(9Z)); PE(12:0/17:0cycw7c); PE(12:0/18:0); PE(12:0/18:1(11Z)); PE(12:0/19:0cycw8c); PE(12:0/19:1(12Z)); PE(12:0/19:iso); PE(14:0(3-OH)/10:0(3-OH)); PE(14:0(3-OH)/10:0); PE(14:0(3-OH)/12:0(3-OH)); PE(14:0(3-OH)/12:0); PE(14:0(3-OH)/14:0(3-OH)); PE(14:0(3-OH)/14:0); PE(14:0(3-OH)/15:0); PE(14:0(3-OH)/15:0cyclo); PE(14:0(3-OH)/16:0); PE(14:0(3-OH)/16:1(9Z)); PE(14:0(3-OH)/17:0cycw7c); PE(14:0(3-OH)/18:1(9Z)); PE(14:0(3-OH)/19:0cycv8c); PE(14:0(3-OH)/19:iso); PE(14:0/10:0(3-OH)); PE(14:0/10:0); PE(14:0/12:0(3-OH)); PE(14:0/12:0); PE(14:0/14:0(3-OH)); PE(14:0/14:0); PE(14:0/16:0); PE(14:0/16:1(9Z)); PE(14:0/17:0); PE(14:0/17:0cycw7c); PE(14:0/18:1(11Z)); PE(14:0/19:0); PE(14:0/19:iso); PE(15:0/10:0(3-OH)); PE(15:0/10:0); PE(15:0/12:0(3-OH)); PE(15:0/12:0); PE(15:0/14:0(3-OH)); PE(15:0/17:0cycw7c); PE(15:0/19:iso); PE(15:0cyclo/10:0(3-OH)); PE(15:0cyclo/12:0(3-OH)); PE(15:0cyclo/14:0(3-OH)); PE(15:0cyclo/19:iso); PE(16:0/10:0(3-OH)); PE(16:0/10:0); PE(16:0/12:0(3-OH)); PE(16:0/12:0); PE(16:0/14:0(3-OH)); PE(16:0/14:0); PE(16:0/16:0); PE(16:0/16:1(9Z)); PE(16:0/17:0); PE(16:0/17:0cycw7c); PE(16:0/18:1(11Z)); PE(16:0/19:0); PE(16:0/19:0cycw8c); PE(16:0/19:iso); PE(16:1(9Z)/10:0(3-OH)); PE(16:1(9Z)/10:0); PE(16:1(9Z)/12:0(3-OH)); PE(16:1(9Z)/12:0); PE(16:1(9Z)/14:0(3-OH)); PE(16:1(9Z)/14:0); PE(16:1(9Z)/16:0); PE(16:1(9Z)/16:1(9Z)); PE(16:1(9Z)/17:0); PE(16:1(9Z)/18:1(11Z)); PE(16:1(9Z)/19:0); PE(16:1(9Z)/19:iso); PE(17:0/14:0); PE(17:0/16:0); PE(17:0/16:1(9Z)); PE(17:0/17:0); PE(17:0/18:1(11Z)); PE(17:0/19:0); PE(17:0cycw7c/10:0(3-OH)); PE(17:0cycw7c/10:0); PE(17:0cycw7c/12:0(3-OH)); PE(17:0cycw7c/12:0); PE(17:0cycw7c/14:0(3-OH)); PE(17:0cycw7c/17:0cycw7c); PE(17:0cycw7c/19:iso); PE(18:0/10:0); PE(18:0/12:0); PE(18:0/17:0cycw7c); PE(18:1(11Z)/10:0); PE(18:1(11Z)/12:0); PE(18:1(11Z)/14:0); PE(18:1(11Z)/16:0); PE(18:1(11Z)/16:1(9Z)); PE(18:1(11Z)/17:0); PE(18:1(11Z)/18:1(11Z)); PE(18:1(11Z)/19:0); PE(18:1(9Z)/10:0(3-OH)); PE(18:1(9Z)/12:0(3-OH)); PE(18:1(9Z)/14:0(3-OH)); PE(18:1(9Z)/19:iso); PE(19:0/14:0); PE(19:0/16:0); PE(19:0/16:1(9Z)); PE(19:0/17:0); PE(19:0/18:1(11Z)); PE(19:0/19:0); PE(19:0cycv8c/10:0(3-OH)); PE(19:0cycv8c/12:0(3-OH)); PE(19:0cycv8c/14:0(3-OH)); PE(19:0cycv8c/19:iso); PE(19:0cycw8c/10:0); PE(19:0cycw8c/12:0); PE(19:0cycw8c/17:0cycw7c); PE(19:1(12Z)/10:0); PE(19:1(12Z)/12:0); PE(19:iso/10:0(3-OH)); PE(19:iso/10:0); PE(19:iso/12:0(3-OH)); PE(19:iso/12:0); PE(19:iso/14:0(3-OH)); PE(19:iso/14:0); PE(19:iso/15:0); PE(19:iso/15:0cyclo); PE(19:iso/16:0); PE(19:iso/16:1(9Z)); PE(19:iso/17:0cycw7c); PE(19:iso/18:1(9Z)); PE(19:iso/19:0cycv8c); PE(19:iso/19:iso); PG(10:0(3-OH)/10:0(3-OH)); PG(10:0(3-OH)/10:0); PG(10:0(3-OH)/12:0(3-OH)); PG(10:0(3-OH)/12:0); PG(10:0(3-OH)/14:0(3-OH)); PG(10:0(3-OH)/14:0); PG(10:0(3-OH)/15:0); PG(10:0(3-OH)/15:0cyclo); PG(10:0(3-OH)/16:0); PG(10:0(3-OH)/16:1(9Z)); PG(10:0(3-OH)/17:0cycw7c); PG(10:0(3-OH)/18:1(9Z)); PG(10:0(3-OH)/19:0cycv8c); PG(10:0(3-OH)/19:iso); PG(10:0/10:0(3-OH)); PG(10:0/12:0(3-OH)); PG(10:0/14:0(3-OH)); PG(10:0/19:iso); PG(12:0(3-OH)/10:0(3-OH)); PG(12:0(3-OH)/10:0); PG(12:0(3-OH)/12:0(3-OH)); PG(12:0(3-OH)/12:0); PG(12:0(3-OH)/14:0(3-OH)); PG(12:0(3-OH)/14:0); PG(12:0(3-OH)/15:0); PG(12:0(3-OH)/15:0cyclo); PG(12:0(3-OH)/16:0); PG(12:0(3-OH)/16:1(9Z)); PG(12:0(3-OH)/17:0cycw7c); PG(12:0(3-OH)/18:1(9Z)); PG(12:0(3-OH)/19:0cycv8c); PG(12:0(3-OH)/19:iso); PG(12:0/10:0(3-OH)); PG(12:0/12:0(3-OH)); PG(12:0/14:0(3-OH)); PG(12:0/19:iso); PG(14:0(3-OH)/10:0(3-OH)); PG(14:0(3-OH)/10:0); PG(14:0(3-OH)/12:0(3-OH)); PG(14:0(3-OH)/12:0); PG(14:0(3-OH)/14:0(3-OH)); PG(14:0(3-OH)/14:0); PG(14:0(3-OH)/15:0); PG(14:0(3-OH)/15:0cyclo); PG(14:0(3-OH)/16:0); PG(14:0(3-OH)/16:1(9Z)); PG(14:0(3-OH)/17:0cycw7c); PG(14:0(3-OH)/18:1(9Z)); PG(14:0(3-OH)/19:0cycv8c); PG(14:0(3-OH)/19:iso); PG(14:0/10:0(3-OH)); PG(14:0/12:0(3-OH)); PG(14:0/14:0(3-OH)); PG(14:0/14:0); PG(14:0/16:0); PG(14:0/16:1(9Z)); PG(14:0/17:0); PG(14:0/17:0cycw7c); PG(14:0/18:1(11Z)); PG(14:0/19:0); PG(14:0/19:iso); PG(15:0/10:0(3-OH)); PG(15:0/12:0(3-OH)); PG(15:0/14:0(3-OH)); PG(15:0/17:0cycw7c); PG(15:0/19:iso); PG(15:0cyclo/10:0(3-OH)); PG(15:0cyclo/12:0(3-OH)); PG(15:0cyclo/14:0(3-OH)); PG(15:0cyclo/19:iso)